G protein-coupled receptor 150
KEGG ortholog K08434
Symbol: GPR150

Functional classification:
  KEGG Orthology (KO) > Brite Hierarchies > Protein families: signaling and cellular processes > G protein-coupled receptors
  G protein-coupled receptors > Rhodopsin family > Others > Orphan GPCRs / unclassified GPCRs

Genes in model organisms:
  Homo sapiens (human): GPR150
  Mus musculus (house mouse): Gpr150
  Rattus norvegicus (rat): Gpr150

References:
  Gloriam DE et al. Nine new human Rhodopsin family G-protein coupled receptors: identification, sequence characterisation and evolutionary relationship. Biochim Biophys Acta 1722:235-46 (2005) PMID:15777626
